Menaquinone biosynthesis in Escherichia coli O127:H6 (strain E2348/69 / EPEC)

Class: Quinol/quinone metabolism

Member: o-succinylbenzoate synthase, gene menC (E2348C_2406), UniProt B7UFS4, EC 4.2.1.113
  (1R,6R)-6-hydroxy-2-succinyl-cyclohexa-2,4-diene-1-carboxylate = 2-succinylbenzoate + H2O [RHEA:10196]
  Cofactors: a divalent metal cation
  Function: Converts 2-succinyl-6-hydroxy-2,4-cyclohexadiene-1-carboxylate (SHCHC) to 2-succinylbenzoate (OSB).
  Evidence for the pathway: by sequence model
Member: 2-succinyl-5-enolpyruvyl-6-hydroxy-3-cyclohexene-1-carboxylate synthase, gene menD (E2348C_2409), UniProt B7UFS7, EC 2.2.1.9
  isochorismate + 2-oxoglutarate + H(+) = 5-enolpyruvoyl-6-hydroxy-2-succinyl-cyclohex-3-ene-1-carboxylate + CO2 [RHEA:25593]
  Cofactors: Mg(2+), Mn(2+), thiamine diphosphate
  Function: Catalyzes the thiamine diphosphate-dependent decarboxylation of 2-oxoglutarate and the subsequent addition of the resulting succinic semialdehyde-thiamine pyrophosphate anion to isochorismate to yield 2-succinyl-5-enolpyruvyl-6-hydroxy-3-cyclohexene-1-carboxylate (SEPHCHC).
  Evidence for the pathway: by sequence model
Member: 2-succinyl-6-hydroxy-2,4-cyclohexadiene-1-carboxylate synthase, gene menH (E2348C_2408), UniProt B7UFS6, EC 4.2.99.20
  5-enolpyruvoyl-6-hydroxy-2-succinyl-cyclohex-3-ene-1-carboxylate = (1R,6R)-6-hydroxy-2-succinyl-cyclohexa-2,4-diene-1-carboxylate + pyruvate [RHEA:25597]
  Function: Catalyzes a proton abstraction reaction that results in 2,5-elimination of pyruvate from 2-succinyl-5-enolpyruvyl-6-hydroxy-3-cyclohexene-1-carboxylate (SEPHCHC) and the formation of 2-succinyl-6-hydroxy-2,4-cyclohexadiene-1-carboxylate (SHCHC).
  Evidence for the pathway: by sequence model

Sub-pathway: menaquinol from 1,4-dihydroxy-2-naphthoate
Step 2 of 2: Ubiquinone/menaquinone biosynthesis C-methyltransferase UbiE, gene ubiE (E2348C_4147), UniProt B7UNG3, EC 2.1.1.163, 2.1.1.201
  a 2-demethylmenaquinol + S-adenosyl-L-methionine = a menaquinol + S-adenosyl-L-homocysteine + H(+) [RHEA:42640]
  a 2-methoxy-6-(all-trans-polyprenyl)benzene-1,4-diol + S-adenosyl-L-methionine = a 5-methoxy-2-methyl-3-(all-trans-polyprenyl)benzene-1,4-diol + S-adenosyl-L-homocysteine + H(+) [RHEA:28286]
  Evidence for the pathway: by sequence model
